A human signalling or metabolic network element (an asterisk marks a variant)

Definition:
SOD1* -| DERL1 -> (Protein+UB) -- 26S -> Peptide

Steps:
1. SOD1* inhibits DERL1.
2. DERL1 leads to (Protein+UB) (Protein+(RPS27A, UBA52, UBB, UBC)).
3. (Protein+UB) is converted or moved to Peptide by 26S (PSMA6+PSMA2+PSMA4+PSMA7+PSMA8+PSMA5+PSMA1+PSMA3+PSMB6+PSMB7+PSMB3+PSMB2+PSMB5+PSMB1+PSMB4+PSMC2+PSMC1+PSMC4+PSMC6+PSMC3+PSMC5+PSMD2+PSMD1+PSMD3+PSMD9+PSMD12+PSMD11+PSMD6+PSMD7+PSMD13+PSMD4+PSMD14+PSMD8+ADRM1+SEM1).

Variants:
* 6647v1 (SOD1*)  SOD1 mutation

Metabolites:
* Protein (C00017)
* Peptide (C00012)

Genes:
* SOD1; superoxide dismutase 1 (GeneID 6647)
* DERL1; derlin 1 (GeneID 79139)
* RPS27A; ribosomal protein S27a (GeneID 6233)
* UBA52; ubiquitin A-52 residue ribosomal protein fusion product 1 (GeneID 7311)
* UBB; ubiquitin B (GeneID 7314)
* UBC; ubiquitin C (GeneID 7316)
* PSMA6; proteasome 20S subunit alpha 6 (GeneID 5687)
* PSMA2; proteasome 20S subunit alpha 2 (GeneID 5683)
* PSMA4; proteasome 20S subunit alpha 4 (GeneID 5685)
* PSMA7; proteasome 20S subunit alpha 7 (GeneID 5688)
* PSMA8; proteasome 20S subunit alpha 8 (GeneID 143471)
* PSMA5; proteasome 20S subunit alpha 5 (GeneID 5686)
* PSMA1; proteasome 20S subunit alpha 1 (GeneID 5682)
* PSMA3; proteasome 20S subunit alpha 3 (GeneID 5684)
* PSMB6; proteasome 20S subunit beta 6 (GeneID 5694)
* PSMB7; proteasome 20S subunit beta 7 (GeneID 5695)
* PSMB3; proteasome 20S subunit beta 3 (GeneID 5691)
* PSMB2; proteasome 20S subunit beta 2 (GeneID 5690)
* PSMB5; proteasome 20S subunit beta 5 (GeneID 5693)
* PSMB1; proteasome 20S subunit beta 1 (GeneID 5689)
* PSMB4; proteasome 20S subunit beta 4 (GeneID 5692)
* PSMC2; proteasome 26S subunit, ATPase 2 (GeneID 5701)
* PSMC1; proteasome 26S subunit, ATPase 1 (GeneID 5700)
* PSMC4; proteasome 26S subunit, ATPase 4 (GeneID 5704)
* PSMC6; proteasome 26S subunit, ATPase 6 (GeneID 5706)
* PSMC3; proteasome 26S subunit, ATPase 3 (GeneID 5702)
* PSMC5; proteasome 26S subunit, ATPase 5 (GeneID 5705)
* PSMD2; proteasome 26S subunit, non-ATPase 2 (GeneID 5708)
* PSMD1; proteasome 26S subunit, non-ATPase 1 (GeneID 5707)
* PSMD3; proteasome 26S subunit, non-ATPase 3 (GeneID 5709)
* PSMD9; proteasome 26S subunit, non-ATPase 9 (GeneID 5715)
* PSMD12; proteasome 26S subunit, non-ATPase 12 (GeneID 5718)
* PSMD11; proteasome 26S subunit, non-ATPase 11 (GeneID 5717)
* PSMD6; proteasome 26S subunit, non-ATPase 6 (GeneID 9861)
* PSMD7; proteasome 26S subunit, non-ATPase 7 (GeneID 5713)
* PSMD13; proteasome 26S subunit, non-ATPase 13 (GeneID 5719)
* PSMD4; proteasome 26S subunit, non-ATPase 4 (GeneID 5710)
* PSMD14; proteasome 26S subunit, non-ATPase 14 (GeneID 10213)
* PSMD8; proteasome 26S subunit, non-ATPase 8 (GeneID 5714)
* ADRM1; adhesion regulating molecule 1 (GeneID 11047)
* SEM1; SEM1 26S proteasome complex subunit (GeneID 7979)

This network is Mutation-caused aberrant SOD1 to 26S proteasome-mediated protein degradation.
KEGG network element N01144, Homo sapiens
Type: Variant

Network maps:
* Amyotrophic lateral sclerosis (nt06464)
* Pathways of neurodegeneration (nt06466)

Pathways:
* Amyotrophic lateral sclerosis (hsa05014)

Diseases:
* Amyotrophic lateral sclerosis (ALS) (H00058)

References:
* Nishitoh H et al. ALS-linked mutant SOD1 induces ER stress- and ASK1-dependent motor neuron death by targeting Derlin-1. Genes Dev 22:1451-64 (2008) doi:10.1101/gad.1640108
* Webster CP et al. Protein Homeostasis in Amyotrophic Lateral Sclerosis: Therapeutic Opportunities? Front Mol Neurosci 10:123 (2017) doi:10.3389/fnmol.2017.00123
